A biochemical reaction

Equation:
GT1b + N-Acetylneuraminate <=> GQ1 + H2O

Compounds:
H2O (C00001, H2O)
N-Acetylneuraminate (C00270, C11H19NO9)
GQ1 (C06139, C89H147N6O55R)
GT1b (C06140, C78H130N5O47R)

Substrate-product pairs:
GQ1 / GT1b (RC00265)
N-Acetylneuraminate / GQ1 (RC01268)

The reaction described above: acylneuraminyl hydrolase
KEGG reaction R05115

Enzymes:
exo-alpha-sialidase (EC 3.2.1.18)

Comment:
Same as: R05996
